Reaction: Acetyl-CoA + 2-Butenoate <-> Acetate + Crotonoyl-CoA (SABIO-RK)

Acidaminococcus fermentans: glutaconate CoA-transferase (EC 2.8.3.12), gctA (Q59111), gctB (Q59112), gctA (Q59111). Source: Glutaconate CoA-transferase from Acidaminococcus fermentans (PMID 6945182).
  2-Butenoate + Acetyl-CoA => Crotonoyl-CoA + Acetate; pH 7, 25 °C; Km(2-Butenoate) 0.5 M, concentration(Acetyl-CoA) 0.0001 M